Complex: PCNA complex
Organism: Oryctolagus cuniculus
Source: CORUM 5.0

Subunits:
CDK4
CDK5
CDKN1A
DHX9
PCNA
RPA1
TOP1